Relations of Homo sapiens KRBA1 in Comparative Toxicogenomics Database, through Pathway Commons
Gene-to-gene relations here were derived automatically, often by joining two papers through a shared chemical. They need not mean that one gene acts on the other.

KRBA1 has its expression controlled by TGFB1 [PMID 30165855].
KRBA1 is affected by (+)-catechin [PMID 24763279]; 17beta-estradiol [PMID 30165855]; FR900359 [PMID 37730182]; aflatoxin B1 [PMID 30157460]; benzo[a]pyrene [PMID 27901495]; caffeine [PMID 35688186]; cisplatin [PMID 27392435]; doxorubicin [PMID 29803840]; isobutanol [PMID 29432896]; valproic acid [PMID 29154799].